Pathway: menaquinone biosynthesis
Organism: Blochmanniella pennsylvanica (strain BPEN)

Class: Quinol/quinone metabolism

Sub-pathway: menaquinol from 1,4-dihydroxy-2-naphthoate
Step 2 of 2: Ubiquinone/menaquinone biosynthesis C-methyltransferase UbiE, gene ubiE (BPEN_649), UniProt Q491V7, EC 2.1.1.163, 2.1.1.201
  a 2-demethylmenaquinol + S-adenosyl-L-methionine = a menaquinol + S-adenosyl-L-homocysteine + H(+) [RHEA:42640]
  a 2-methoxy-6-(all-trans-polyprenyl)benzene-1,4-diol + S-adenosyl-L-methionine = a 5-methoxy-2-methyl-3-(all-trans-polyprenyl)benzene-1,4-diol + S-adenosyl-L-homocysteine + H(+) [RHEA:28286]
  Evidence for the pathway: by sequence model
